1-hydroxy-3-(indol-3-ylmethyl)-6H,7H,8H-5lambda(5)-pyrrolo[1,2-a]pyrazine + dimethylallyl diphosphate = 1-hydroxy-3-{[2-(1,1-dimethylallyl)-indol-3-yl]methyl}-6H,7H,8H-5lambda(5)-pyrrolo[1,2-a]pyrazine + diphosphate
Rhea reaction RHEA:62736

Left side:
- 1-hydroxy-3-(indol-3-ylmethyl)-6H,7H,8H-5lambda(5)-pyrrolo[1,2-a]pyrazine [1-hydroxy-3-(indol-3-ylmethyl)-6H,7H,8H-5λ5-pyrrolo[1,2-a]pyrazin-5-ylium]: CHEBI:145928; formula C16H16N3O, charge 1; SMILES Oc1nc(Cc2c[nH]c3ccccc23)c[n+]2c1CCC2
- dimethylallyl diphosphate [prenyl diphosphate(3−)]: CHEBI:57623; formula C5H9O7P2, charge -3; SMILES CC(C)=CCOP(=O)([O-])OP(=O)([O-])[O-]
Right side:
- 1-hydroxy-3-{[2-(1,1-dimethylallyl)-indol-3-yl]methyl}-6H,7H,8H-5lambda(5)-pyrrolo[1,2-a]pyrazine [1-hydroxy-3-{[2-(1,1-dimethylallyl)-indol-3-yl]methyl}-6H,7H,8H-5λ5-pyrrolo[1,2-a]pyrazin-5-ylium]: CHEBI:145657; formula C21H24N3O, charge 1; SMILES C=CC(C)(C)c1[nH]c2ccccc2c1Cc1c[n+]2c(c(O)n1)CCC2
- diphosphate [diphosphate(3−)]: CHEBI:33019; formula HO7P2, charge -3; SMILES O=P([O-])([O-])OP(=O)([O-])O
Reaction SMILES (left to right): OC1=C2CCC[N+]2=CC(CC2=CNC3=C2C=CC=C3)=N1.CC(C)=CCOP(=O)([O-])OP(=O)([O-])[O-]>>C=CC(C)(C)C1=C(CC2=NC(O)=C3CCC[N+]3=C2)C2=C(C=CC=C2)N1.O=P([O-])([O-])OP(=O)([O-])O
Status: approved, chemically balanced.

Enzymes curated in Swiss-Prot (1 proteins, 1 organisms):
- Malbranchea aurantiaca: malE, Prenyltransferase malE (L0E2P7; physiological direction left-to-right; experimental; PMID:31548667)

Literature: PMID:31548667
